The DUF1361 (DUF1361) Family (TC 9.B.286)

Transporter Classification Database family. Class 9: Incompletely Characterized Transport Systems; subclass 9.B: Putative transport proteins. 5 transport systems.

9.B.286.1.1  DUF1361 domain-containing protein of 240 aas and 6 TMSs.
  Example: DUF1361 protein of Lactobacillus siliginis
  Protein: WP_057809369.1 - DUF1361 domain-containing protein - Lactobacillus siliginis - 6 TMS

9.B.286.1.2  DUF1361 domain-containing protein of 222 aas and 6 TMSs
  Example: Nocardia terpenica
  Protein: WP_067579642 - WP_067579642.1 DUF1361 domain-containing protein - Nocardia terpenica - 5 TMS

9.B.286.1.3  DUF1361 domain-containing protein of 256 aas and 7 TMSs.
  Example: DUF 1361 protein of Calothrix sp. HK-06
  Protein: WP_073619649.1 - DUF1361 domain-containing protein - Calothrix sp. HK-06 - 7 TMS

9.B.286.1.4  Uncharacterized protein of 205 aas and 5 TMSs.
  Example: UP of Staphylococcus haemolyticus
  Protein: Q4L4B5 - Uncharacterized protein - Staphylococcus haemolyticus (strain JCSC1435) - 5 TMS

9.B.286.1.5  Uncharacterized protein of 217 aas and 7 TMSs.
  Example: UP of Litorilinea aerophila
  Protein: OUC06354.1 - hypothetical protein RY27_21575 - Litorilinea aerophila - 7 TMS